Pathway: Nicotinate and nicotinamide metabolism - Homo sapiens (human)
KEGG pathway hsa00760
Organism: Homo sapiens (human) (Eukaryotes > Animals > Mammals > Primates)
Class: Metabolism > Metabolism of cofactors and vitamins

NAD biosynthesis, aspartate => quinolinate => NAD (module M00115, partly present):
1) L-Aspartate => Iminoaspartate. L-Aspartate + NAD+ <=> Iminoaspartate + NADH + H+ (R07410, EC 1.4.1.21). Catalysed by aspartate dehydrogenase: ASPDH (554235). Alternatively: L-Aspartate + NADP+ <=> Iminoaspartate + NADPH + H+ (R07407, EC 1.4.1.21). Catalysed by aspartate dehydrogenase: ASPDH.
2) Iminoaspartate => Quinolinate. Reaction R04292. No gene is listed for this step.
3) Quinolinate => Nicotinate D-ribonucleotide. Nicotinate D-ribonucleotide + Diphosphate + CO2 <=> Quinolinate + 5-Phospho-alpha-D-ribose 1-diphosphate (R03348, EC 2.4.2.19). Catalysed by nicotinate-nucleotide pyrophosphorylase (carboxylating): QPRT (23475).
4) Nicotinate D-ribonucleotide <=> Deamino-NAD+. ATP + Nicotinate D-ribonucleotide <=> Diphosphate + Deamino-NAD+ (R03005, EC 2.7.7.1, 2.7.7.18). Catalysed by nicotinamide mononucleotide adenylyltransferase: NMNAT2 (23057), NMNAT3 (349565), NMNAT1 (64802).
5) Deamino-NAD+ => NAD+. ATP + Deamino-NAD+ + L-Glutamine + H2O <=> AMP + Diphosphate + NAD+ + L-Glutamate (R00257, EC 6.3.5.1). Catalysed by NAD+ synthase (glutamine-hydrolysing): NADSYN1 (55191).

Further reactions:
* Nicotinate D-ribonucleotide <=> Nicotinate. Nicotinate D-ribonucleotide + Diphosphate + ADP + Orthophosphate <=> Nicotinate + 5-Phospho-alpha-D-ribose 1-diphosphate + ATP + H2O + H+ (R01724, EC 6.3.4.21). Catalysed by nicotinate phosphoribosyltransferase: NAPRT (93100).
* Nicotinate D-ribonucleotide => Nicotinate D-ribonucleoside. Nicotinate D-ribonucleotide + H2O <=> Nicotinate D-ribonucleoside + Orthophosphate (R03346, EC 3.1.3.5). Catalysed by 5'-nucleotidase: NT5C1B-RDH14 (100526794), NT5C2 (22978), NT5DC4 (284958), NT5C (30833), NT5E (4907), NT5M (56953), NT5C1A (84618), NT5C1B (93034).
* Nicotinate D-ribonucleoside <=> Nicotinate. Nicotinate D-ribonucleoside + Orthophosphate <=> Nicotinate + alpha-D-Ribose 1-phosphate + H+ (R02295, EC 2.4.2.1). Catalysed by purine-nucleoside phosphorylase: PNP (4860).
* Nicotinate D-ribonucleoside => Nicotinate D-ribonucleotide. Nicotinate D-ribonucleotide + ADP <=> Nicotinate D-ribonucleoside + ATP (R03347, EC 2.7.1.173). Catalysed by nicotinamide/nicotinate riboside kinase: NMRK2 (27231), NMRK1 (54981).
* Deamino-NAD+ => Nicotinate D-ribonucleotide. Deamino-NAD+ + H2O <=> AMP + Nicotinate D-ribonucleotide (R03004, EC 3.6.1.22, 3.6.1.9). Catalysed by ectonucleotide pyrophosphatase/phosphodiesterase family member 1/3: ENPP1 (5167), ENPP3 (5169); NAD+ diphosphatase: NUDT13 (25961), NUDT12 (83594).
* NAD+ => Nicotinamide. NAD+ + H2O <=> Nicotinamide + ADP-ribose (R00102, EC 3.2.2.6). Catalysed by ADP-ribosyl cyclase 1: BST1 (683), CD38 (952); NAD(+) hydrolase SARM1: SARM1 (23098).
* Nicotinamide => 1-Methylnicotinamide. S-Adenosyl-L-methionine + Nicotinamide + H+ <=> S-Adenosyl-L-homocysteine + 1-Methylnicotinamide (R01269, EC 2.1.1.1). Catalysed by nicotinamide N-methyltransferase: NNMT (4837).
* 1-Methylnicotinamide => N1-Methyl-4-pyridone-5-carboxamide. 1-Methylnicotinamide + Oxygen + H2O <=> N1-Methyl-4-pyridone-5-carboxamide + Hydrogen peroxide + H+ (R04085, EC 1.2.3.1). Catalysed by aldehyde oxidase: AOX1 (316).
* 1-Methylnicotinamide => N1-Methyl-2-pyridone-5-carboxamide. 1-Methylnicotinamide + Oxygen + H2O <=> N1-Methyl-2-pyridone-5-carboxamide + Hydrogen peroxide + H+ (R08408, EC 1.2.3.1). Catalysed by aldehyde oxidase: AOX1.
* NAD+ => Nicotinamide D-ribonucleotide. NAD+ + H2O <=> AMP + Nicotinamide D-ribonucleotide (R00103, EC 3.6.1.22, 3.6.1.9). Catalysed by ectonucleotide pyrophosphatase/phosphodiesterase family member 1/3: ENPP1, ENPP3; NAD+ diphosphatase: NUDT13, NUDT12.
* Nicotinamide D-ribonucleotide <=> NAD+. ATP + Nicotinamide D-ribonucleotide <=> Diphosphate + NAD+ (R00137, EC 2.7.7.1, 2.7.7.18). Catalysed by nicotinamide mononucleotide adenylyltransferase: NMNAT2, NMNAT3, NMNAT1.
* NAD+ => NADP+. ATP + NAD+ <=> ADP + NADP+ (R00104, EC 2.7.1.23). Catalysed by NAD+ kinase: NADK2 (133686), NADK (65220).
* NADP+ => Nicotinamide. NADP+ + Nicotinate <=> Nicotinamide + Nicotinic acid adenine dinucleotide phosphate (R00119, EC 2.4.99.20). Catalysed by ADP-ribosyl cyclase 1: BST1, CD38.
* NAD+ => Nicotinamide. NAD+ + Histone N6-acetyl-L-lysine + H2O <=> Nicotinamide + Histone-L-lysine + O-Acetyl-ADP-ribose + H+ (R10633, EC 2.3.1.286). Catalysed by NAD-dependent protein deacetylase sirtuin 1: SIRT1 (23411); NAD-dependent protein deacetylase sirtuin 2: SIRT2 (22933); NAD-dependent protein deacetylase sirtuin 3: SIRT3 (23410); NAD-dependent protein deacetylase/lipoamidase sirtuin 4: SIRT4 (23409); NAD-dependent protein deacetylase sirtuin 5: SIRT5 (23408); NAD-dependent protein deacetylase sirtuin 6: SIRT6 (51548); NAD-dependent protein deacetylase sirtuin 7: SIRT7 (51547).
* NAD+ => Nicotinamide. NAD+ + Protein N6-acetyl-L-lysine + H2O <=> Nicotinamide + Protein lysine + O-Acetyl-ADP-ribose + H+ (R10634, EC 2.3.1.286). Catalysed by NAD-dependent protein deacetylase sirtuin 1: SIRT1; NAD-dependent protein deacetylase sirtuin 2: SIRT2; NAD-dependent protein deacetylase sirtuin 3: SIRT3; NAD-dependent protein deacetylase/lipoamidase sirtuin 4: SIRT4; NAD-dependent protein deacetylase sirtuin 5: SIRT5; NAD-dependent protein deacetylase sirtuin 6: SIRT6; NAD-dependent protein deacetylase sirtuin 7: SIRT7.
* NAD+ <=> NADP+. NADPH + NAD+ + H+ <=> NADP+ + NADH + H+ (R13176, EC 7.1.1.1). Catalysed by proton-translocating NAD(P)+ transhydrogenase: NNT (23530).
* Nicotinamide D-ribonucleotide <=> Nicotinamide. Nicotinamide D-ribonucleotide + Diphosphate <=> Nicotinamide + 5-Phospho-alpha-D-ribose 1-diphosphate (R01271, EC 2.4.2.12). Catalysed by nicotinamide phosphoribosyltransferase: NAMPT (10135).
* Nicotinamide D-ribonucleotide => Nicotinamide-beta-riboside. Nicotinamide D-ribonucleotide + H2O <=> Nicotinamide-beta-riboside + Orthophosphate (R02323, EC 3.1.3.5). Catalysed by 5'-nucleotidase: NT5C1B-RDH14, NT5C2, NT5DC4, NT5C, NT5E, NT5M, NT5C1A, NT5C1B.
* Nicotinamide-beta-riboside <=> Nicotinamide. Nicotinamide-beta-riboside + Orthophosphate <=> Nicotinamide + alpha-D-Ribose 1-phosphate (R02294, EC 2.4.2.1). Catalysed by purine-nucleoside phosphorylase: PNP.
* Nicotinamide-beta-riboside => Nicotinamide D-ribonucleotide. ATP + Nicotinamide-beta-riboside <=> ADP + Nicotinamide D-ribonucleotide (R02324, EC 2.7.1.22). Catalysed by nicotinamide/nicotinate riboside kinase: NMRK2, NMRK1.

Compounds on the reference map, across all species:
NAD+; NADP+; Pyruvate; Succinate; L-Aspartate; Glycerone phosphate; Fumarate; Nicotinamide; Propanoate; Succinate semialdehyde; Nicotinate; 4-Aminobutanoate; Nicotinamide D-ribonucleotide; Nicotine; Deamino-NAD+; 2,3-Dimethylmaleate; 6-Hydroxynicotinate; (S)-6-Hydroxynicotine; 2,5-Dihydroxypyridine; Nicotinate D-ribonucleotide; 6-Hydroxypseudooxynicotine; Maleic acid; Maleamate; Methylitaconate; 1-Methylnicotinamide; 2-Methyleneglutarate; (R)-6-Hydroxynicotine; 2,6-Dihydroxypyridine; Nicotinamide-beta-riboside; 2,3,6-Trihydroxypyridine; (2R,3S)-2,3-Dimethylmalate; Quinolinate; 6-Oxo-1,4,5,6-tetrahydronicotinate; Nicotinurate; Iminoaspartate; Nicotinate D-ribonucleoside; N1-Methyl-2-pyridone-5-carboxamide; N1-Methyl-4-pyridone-5-carboxamide; 1-Methylpyrrolinium; 2,6-Dihydroxynicotinate; 2,6-Dihydroxypseudooxynicotine; 4-Methylaminobutyrate; 2,6-Dihydroxy-N-methylmyosmine; Blue pigment; 2-Formylglutarate; (R)-Nicotine; (S)-2-(Hydroxymethyl)glutarate; N-Formylmaleamic acid; 4-Oxo-1-(3-pyridyl)-1-butanone; 3-Succinoylpyridine; 6-Hydroxy-3-succinoylpyridine; Pseudooxynicotine; 3,3'-Bipyridine-2,2',5,5',6,6'-hexol; N-Methylmyosmine; 5-(6-Hydroxypyridin-3-yl)-1-methyl-3,4-dihydro-2H-pyrrol-1-ium

Modules complete in this genome:
* NAD biosynthesis, tryptophan => quinolinate => NAD (M00912)

Network elements:
* NAD biosynthesis (N01723): Trp -- (TDO2,IDO1/2) >> AFMID -> Kyn -- KMO >> KYNU >> HAAO >> QPRT >> NMNAT >> NADSYN1 -> NAD+
* NAD+ phosphorylation (N01724): NAD+ -- (NADK2,NADK) >> NADP+

Drugs:
* Forodesine hydrochloride (JAN/USAN); Peldesine (USAN); Forodesine (USAN/INN); Teglarinad chloride (USAN/INN); Ulodesine (USAN/INN); Ulodesine succinate (USAN); Quemliclustat (USAN/INN); Uliledlimab (USAN/INN); Forvisirvat (USAN); Mavrostobart (USAN/INN)

Related pathways:
* Citrate cycle (TCA cycle); Alanine, aspartate and glutamate metabolism; Tryptophan metabolism; Pyruvate metabolism; C5-Branched dibasic acid metabolism

References:
* BEHRMAN EJ and STANIER RY. The bacterial oxidation of nicotinic acid. J Biol Chem 228:923-45 (1957)
* Alhapel A et al. Molecular and functional analysis of nicotinate catabolism in Eubacterium barkeri. Proc Natl Acad Sci U S A 103:12341-6 (2006) doi:10.1073/pnas.0601635103
* Baitsch D et al. Gene cluster on pAO1 of Arthrobacter nicotinovorans involved in degradation of the plant alkaloid nicotine: cloning, purification, and characterization of 2,6-dihydroxypyridine 3-hydroxylase. J Bacteriol 183:5262-7 (2001) doi:10.1128/JB.183.18.5262-5267.2001
* Sachelaru P et al. An alpha/beta-fold C--C bond hydrolase is involved in a central step of nicotine catabolism by Arthrobacter nicotinovorans. J Bacteriol 187:8516-9 (2005) doi:10.1128/JB.187.24.8516-8519.2005
* Gherna RL et al. The bacterial oxidation of nicotine. VI. The metabolism of 2,6-dihydroxypseudooxynicotine. J Biol Chem 240:3669-74 (1965) PMID:5835946
* Galeazzi L et al. Identification of nicotinamide mononucleotide deamidase of the bacterial pyridine nucleotide cycle reveals a novel broadly conserved amidohydrolase family. J Biol Chem 286:40365-75 (2011) doi:10.1074/jbc.M111.275818
